A KEGG ortholog group

Functional classification:
- KEGG Orthology (KO) > Not Included in Pathway or Brite > Unclassified: genetic information processing > Transcription

The ortholog described above: TLE family member 5 (amino-terminal enhancer of split)
KEGG ortholog K24724
Symbol: AES, TLE5

Genes in model organisms:
- Homo sapiens (human): TLE5
- Mus musculus (house mouse): Tle5
- Rattus norvegicus (rat): Tle5
- Danio rerio (zebrafish): chico, tle5

Cross-references:
- GO: 0070491

References:
- Miyasaka H et al. Molecular cloning and expression of mouse and human cDNA encoding AES and ESG proteins with strong similarity to Drosophila enhancer of split groucho protein. Eur J Biochem 216:343-52 (1993) PMID:8365415
